Systems biology is an interdisciplinary field that involves computational and mathematical investigations for modeling a complex biological mechanism
Systems Biology Integration and Screening of Reliable Prognostic Markers to Create Synergies in the Control of Lung Cancer Patients. Aman Chandra Kaushik, et al. Front Mol Biosci. 2020;7:47. PMC7154114, F5

Systems biology is an interdisciplinary field that involves computational and mathematical investigations for modeling a complex biological mechanism. This figure is a depiction of the genes in a lung cancer biochemical pathway and how they interact in a system. FOS, GTSE1, CDKN1C, and NMU could be the potential genes for further evaluation in this regard and may play an important role as biomarkers of lung cancer diagnosis. The CDKN1C, which is also known as p57kip2, is claimed to be a tumor suppressor considered to be a potential tumor suppressor caught up in lung cancer in humans. However, recent reports demonstrate CDKN1C in lung cancer is observed to be intensely down-regulated. The low expression of CDKN1C is expressively connected with overall poor survival rate shown in . In contrast, the growth-encouraging movement and augmented mobilization of cells are conferred by inducing an exogenous expression of NMU shown in . The GTSE1 gene is claimed to be involved in lung cancerous pathways because of its overexpression and negative regulation of p53 expression. It is also observed that its expression is linked with venous invasion, global short survival, and size of the tumor. FOS can be utilized as markers of poor prognosis of lung cancer shown in , as pathway for each species.

Text mining of the figure suggests these Homo sapiens genes: PLK1, EGFR, VHL, GTSE1, FOXM1, NMU, TP53, MIR630, MDM2, IL6, FOS, CCND1, FOXD1, FUT1, CDKN1C
